EC 2.4.99.B7: lipopolysaccharide heptosyltransferase II (BRENDA)
Reaction: ADP-L-glycero-beta-D-manno-heptose + alpha-L-glycero-D-manno-heptosyl-(1->5)-[(3-deoxy-alpha-D-manno-oct-2-ulopyranosylonate)-(2->4)]-(3-deoxy-alpha-D-manno-oct-2-ulopyranosylonate)-(2->6)-2-deoxy-2-[[(3R)-3-(dodecanoyloxy)tetradecanoyl]amino]-3-O-[(3R)-3-(tetradecanoyloxy)tetradecanoyl]-4-O-phospho-beta-D-glucopyranosyl-(1->6)-2-deoxy-3-O-[(3R)-3-hydroxytetradecanoyl]-2-[[(3R)-3-hydroxytetradecanoyl]amino]-1-O-phosphono-alpha-D-glucopyranose = ADP + alpha-L-glycero-D-manno-heptosyl-(1->3)-alpha-L-glycero-D-manno-heptosyl-(1->5)-[(3-deoxy-alpha-D-manno-oct-2-ulopyranosylonate)-(2->4)]-(3-deoxy-alpha-D-manno-oct-2-ulopyranosylonate)-(2->6)-2-deoxy-2-[[(3R)-3-(dodecanoyloxy)tetradecanoyl]amino]-3-O-[(3R)-3-(tetradecanoyloxy)tetradecanoyl]-4-O-phospho-beta-D-glucopyranosyl-(1->6)-2-deoxy-3-O-[(3R)-3-hydroxytetradecanoyl]-2-[[(3R)-3-hydroxytetradecanoyl]amino]-1-O-phosphono-alpha-D-glucopyranose
Class: Transferases > Glycosyltransferases > Transferring other glycosyl groups
Synonyms: ADP-heptose:LPS heptosyltransferase II, heptosyltransferase II, heptosyltransferases II, rfaF, WaaF